Automatic matches of the figure's words to Homo sapiens gene names (unchecked): GPX4, SLC7A11, FTH1, IMPACT

Caption: Differential regulation of vascular cell ferroptosis by sex hormones and gonadotropins. This figure systematically illustrates how different sex-related hormones differentially regulate molecular pathways associated with ferroptosis, thereby producing a net inhibitory or promotional effect on the progression of AS. On one hand, estrogen exerts a vasoprotective effect by synergistically inhibiting ferroptosis through multiple pathways, including the activation of the central antioxidant system driven by Nrf2, the optimization of cellular iron homeostasis by upregulating FPN1, and the maintenance of mitochondrial function and homeostasis. These mechanisms collectively delay the progression of AS. On the other hand, androgens may promote ferroptosis by increasing oxidative stress and potentially upregulating TFR1 to enhance cellular iron uptake. Furthermore, progesterone, LH, and FSH are also involved in promoting ferroptosis through mechanisms such as potentially interfering with FPN1 stability, inhibiting eNOS to cause endothelial dysfunction, and exacerbating inflammation and oxidative stress, respectively, which together accelerate the pathological progression of AS. This regulatory network provides a key molecular framework for understanding the sex differences in AS
Paper: Sex hormone-specific regulation of ferroptosis in vascular cells in atherosclerosis: molecular mechanisms and targeted strategies. Keying Yu, et al. Front Physiol. 2025;16(NA). PMC12521230, F2
Pathway figure: Differential regulation of vascular cell ferroptosis by sex hormones and gonadotropins
